# WNK2
Organism: Homo sapiens
Modification: phosphorylation
Protein name: Serine/threonine-protein kinase WNK2

Substrates and sites (the sources may list a subunit or partner of the modifying enzyme):
STK39: Thr354 [PhosphoSite]; Ser371 [PhosphoSite]
WNK1: Ser382 [PhosphoSite, SIGNOR, Sparser; PMID 22032326]